Olfr1434 (MGI:MGI:3031268)
GO-CAM causal activity model. Organism: Mus musculus.

Annotated activities:
- Or5an1 acts causally upstream of or within G protein-coupled receptor signaling pathway [sequence alignment: PMID 14611657]
- Or5an1 acts causally upstream of or within sensory perception of smell [sequence alignment: PMID 14611657]
- Or5an1 has olfactory receptor activity [sequence alignment: PMID 14611657]
Other statements:
- Or5an1 (located in membrane) [sequence alignment: PMID 14611657]